7 reactions in ModelSEED biochemistry, ordered through shared intermediates.

1. rxn44551 | unnamed reaction | H2O + DMAPP + Lycopene => PPi + C.p.482 | EC 2.5.1.cc
2. rxn48162 | unnamed reaction | Acceptor + C.p.482 <=> Donor-H2 + 2-(3-methylbut-2-enyl)-3,4-didehydro-1,2-dihydro-psi,psi-caroten-1-ol
3. rxn47034 | unnamed reaction | H2O + DMAPP + 2-(3-methylbut-2-enyl)-3,4-didehydro-1,2-dihydro-psi,psi-caroten-1-ol => PPi + dihydrobisanhydrobacterioruberin
4. rxn42293 | unnamed reaction | Acceptor + dihydrobisanhydrobacterioruberin <=> Donor-H2 + 2,2'-bis-(3-methylbut-2-enyl)-3,4,3',4'-tetradehydro-1,2,1',2'-tetrahydro-psi,psi-carotene-1,1-diol | EC 1.3.99.37
5. rxn47016 | unnamed reaction | 2,2'-bis-(3-methylbut-2-enyl)-3,4,3',4'-tetradehydro-1,2,1',2'-tetrahydro-psi,psi-carotene-1,1-diol => 2-(4-hydroxy-3-methylbut-2-enyl)-2'-(3-methylbut-2-enyl)-3',4'-didehydro-1',2'-dihydro-beta,psi-caroten-1'-ol
6. rxn44444 | unnamed reaction | 2-(4-hydroxy-3-methylbut-2-enyl)-2'-(3-methylbut-2-enyl)-3',4'-didehydro-1',2'-dihydro-beta,psi-caroten-1'-ol => 2,2'-bis-(4-hydroxy-3-methybut-2-enyl)-beta,beta-carotene | EC 5.5.1.M11
7. rxn46251 | unnamed reaction | UDP-glucose + 2,2'-bis-(4-hydroxy-3-methybut-2-enyl)-beta,beta-carotene <=> UDP + H+ + C.p.450 monoglucoside | dG'0 -3.0 +/- 0.6 kcal/mol (eQuilibrator)

The MetaCyc pathway above is C.p.450 monoglucoside biosynthesis.
Classes: C50 Carotenoid Biosynthesis; Carotenoid Biosynthesis; Terpenoid Biosynthesis; Secondary Metabolite Biosynthesis